MNXR163863: apo-diglucosyl-salmochelin esterase

Reaction: diglucosyl-enterobactin (MNXM746917) + H2O (WATER) = Diglucosyl-(2,3-dihydroxybenzoylserine)3 (MNXM814749)
Mass and charge balanced.
EC numbers: 3.1.1.107 (apo-salmochelin esterase)

The same reaction in each source database:
- KEGG R12475 (apo-diglucosyl-salmochelin esterase): Diglucosyl-enterobactin + H2O <=> Diglucosyl-(2,3-dihydroxybenzoylserine)3
